# Serum (part 1 of 2)
Organism: Homo sapiens
Source: Vesiclepedia, tissue

Members (3860):
1. A1CF, A2M, AAK1, AAMP, AASS, AATK, ABCA13, ABCA3, ABCA7, ABCA8, ABCB1, ABCB4, ABCB5, ABCB8, ABCC11, ABCC3, ABCC9, ABCD2, ABCF3, ABCG1, ABCG4, ABHD2, ABI1, ABI3BP, ABLIM1, ABR, ABTB1, ABTB3, ACAA1, ACAD8, ACADS, ACAP1, ACAP2, ACAP3, ACAT1, ACAT2, ACCS, ACD, ACLY, ACOD1, ACOXL, ACTA1, ACTA2, ACTB, ACTG1, ACTL6B, ACTN3, ACTR5, ACVRL1, ADAM10
2. ADAM11, ADAM12, ADAM18, ADAM2, ADAM21, ADAM22, ADAM23, ADAM30, ADAM32, ADAM33, ADAM8, ADAM9, ADAMTS10, ADAMTS12, ADAMTS15, ADAMTS16, ADAMTS18, ADAMTS19, ADAMTS20, ADAMTS3, ADAMTS6, ADAMTS7, ADAMTS8, ADAMTSL1, ADAMTSL2, ADAMTSL3, ADAMTSL4, ADCK5, ADCY1, ADCY3, ADCY6, ADCY8, ADCY9, ADD3, ADH4, ADH7, ADHFE1, ADI1, ADNP, ADORA3, ADPRS, ADRA2C, ADRB2, ADRB3, AEBP1, AFDN, AFF3, AFF4, AFP, AGA
3. AGAP2, AGAP3, AGAP5, AGBL1, AGBL5, AGER, AGPS, AGRN, AGT, AGTPBP1, AHCTF1, AHCYL2, AHDC1, AHNAK, AHNAK2, AHRR, AHSG, AIFM3, AIRE, AJAP1, AKAP12, AKAP4, AKAP9, AKNA, AKR7A2, ALB, ALDH1L1, ALDH5A1, ALDOC, ALG6, ALK, ALKBH5, ALMS1, ALOX15, ALPK2, ALPK3, ALS2CL, ALX1, AMBP, AMH, AMIGO2, AMMECR1, AMOT, AMPD2, AMZ2, ANAPC1, ANAPC5, ANAPC7, ANK1, ANK2
4. ANK3, ANKFY1, ANKHD1, ANKLE2, ANKRD11, ANKRD17, ANKRD26, ANKRD28, ANKRD29, ANKRD31, ANKRD34B, ANKRD36, ANKRD39, ANKRD44, ANKRD46, ANKRD50, ANKRD52, ANKRD55, ANKS1A, ANKS6, ANO3, ANO4, ANO7, ANO8, ANTKMT, ANXA10, ANXA4, AOX1, AP1S2, AP3B2, AP3D1, AP3S2, APBB1IP, APBB3, APC, APC2, APCDD1L, APEX2, APLN, APLP1, APLP2, APOA2, APOB, APOBEC2, APOBEC3F, APOBEC3H, APOBEC4, APOC3, APOF, APOH
5. APOL1, APP, AQP1, AQP6, AQR, AR, ARAF, ARAP2, ARF1, ARFRP1, ARHGAP17, ARHGAP21, ARHGAP23, ARHGAP25, ARHGAP26, ARHGAP32, ARHGAP6, ARHGAP8, ARHGEF1, ARHGEF17, ARHGEF18, ARHGEF2, ARID1A, ARID1B, ARID2, ARID4A, ARID4B, ARIH1, ARL11, ARL13B, ARL2, ARMC6, ARMC9, ARMCX2, ARMCX3, ARNT, ARNT2, ARSG, ARSJ, ARSK, ARX, ASAH2, ASAP1, ASCC2, ASCC3, ASH1L, ASH2L, ASPG, ASPHD1, ASRGL1
6. ASTL, ASTN1, ASTN2, ASXL1, ASXL2, ASXL3, ASZ1, ATAD2B, ATAD3B, ATF7IP, ATG10, ATG4B, ATG4D, ATMIN, ATOH1, ATOH8, ATP10A, ATP10D, ATP11A, ATP11B, ATP13A1, ATP1A3, ATP2A2, ATP2A3, ATP2B1, ATP2B2, ATP2B3, ATP2C1, ATP2C2, ATP5ME, ATP6V0C, ATP6V1A, ATP6V1E1, ATP7A, ATP7B, ATP8B1, ATP9B, ATPAF2, ATR, ATRIP, ATRN, ATRNL1, ATRX, ATXN1L, ATXN2, ATXN2L, ATXN3, ATXN7L1, AURKB, AVPR2
7. AWAT2, AXIN2, B3GNT4, B4GALT2, B4GALT3, B4GALT7, BABAM2, BAHCC1, BAIAP2, BAIAP2L2, BAIAP3, BARD1, BARHL2, BATF2, BAZ2B, BBC3, BBS10, BBS4, BBS9, BBX, BCAP29, BCAR3, BCAS1, BCAT1, BCKDHB, BCL11A, BCL3, BCL6B, BCL9, BCL9L, BCLAF1, BCOR, BCORL1, BCS1L, BDH1, BDP1, BEGAIN, BEND4, BGN, BHLHA9, BHLHE41, BICD1, BICDL1, BIRC2, BIRC6, BLTP1, BMAL1, BMAL2, BMP1, BMP2K
8. BMP3, BMPR2, BMX, BNC2, BOC, BOLA1, BORCS6, BPTF, BRAP, BRCA1, BRD1, BRD2, BRPF1, BRSK2, BRWD1, BSN, BST2, BTBD18, BTBD7, BTBD8, BTN2A1, BTN3A3, BUB1B, BYSL, BZW1, C10orf95, C11orf24, C11orf54, C11orf68, C12orf56, C15orf39, C16orf90, C17orf107, C19orf18, C1GALT1C1, C1QA, C1QB, C1QC, C1QTNF2, C1QTNF5, C1R, C1S, C1orf159, C1orf167, C1orf174, C1orf216, C1orf74, C1orf87, C2, C22orf15
9. C22orf42, C2CD4B, C2orf74, C3orf18, C4A, C4BPA, C5, C6, C7, C8A, C8B, C8orf33, C9, C9orf163, CA5B, CABP1, CACHD1, CACNA1A, CACNA1B, CACNA1C, CACNA1D, CACNA1F, CACNA1G, CACNA1H, CACNA1S, CACNA2D1, CACNA2D4, CACNB2, CACNB4, CACNG6, CACNG8, CAD, CADM1, CADM2, CADPS, CADPS2, CALML4, CALR, CAMK1G, CAMK4, CAMLG, CAMSAP1, CAMTA1, CAND1, CAPN1, CAPN10, CAPN3, CAPNS1, CAPRIN1, CARD11
10. CARD19, CARD6, CARM1, CARMIL1, CARMIL2, CARMIL3, CASKIN1, CASP5, CASS4, CASZ1, CBFA2T3, CBL, CBLB, CBLIF, CBLN1, CBX5, CBX6, CBX7, CC2D1A, CCDC110, CCDC117, CCDC120, CCDC136, CCDC14, CCDC142, CCDC144A, CCDC18, CCDC191, CCDC30, CCDC50, CCDC57, CCDC6, CCDC60, CCDC62, CCDC66, CCDC73, CCDC74A, CCDC74B, CCDC78, CCDC85A, CCDC88B, CCDC89, CCL11, CCL15, CCL3L1, CCL5, CCL7, CCM2, CCN2, CCN5
11. CCNA1, CCNB3, CCNE2, CCNH, CCNL1, CCNL2, CCNYL1, CCT2, CCT3, CCT5, CCT6B, CCT7, CD14, CD163, CD164, CD177, CD1A, CD22, CD24, CD274, CD276, CD28, CD33, CD34, CD36, CD55, CD6, CD63, CD69, CD72, CD79B, CD82, CD9, CD96, CD99, CDAN1, CDC20, CDC20B, CDC25C, CDC42BPB, CDC42BPG, CDC42SE1, CDCA2, CDCA3, CDH22, CDH23, CDH5, CDH7, CDHR3, CDHR4
12. CDK13, CDK15, CDK16, CDK17, CDK2, CDK3, CDK9, CDKL2, CDKL4, CDSN, CDV3, CDY2A, CEACAM7, CEBPE, CEL, CELA1, CELA2B, CELF1, CELF6, CELSR1, CELSR3, CENPE, CENPF, CENPH, CENPO, CEP164, CEP290, CEP97, CERT1, CETN3, CFAP251, CFAP337, CFAP410, CFAP77, CFH, CFHR3, CFP, CFTR, CGB2, CGB7, CGN, CGNL1, CHD3, CHD4, CHD6, CHD8, CHD9, CHDH, CHERP, CHGA
13. CHIC1, CHIT1, CHKA, CHL1, CHM, CHN1, CHRD, CHRM4, CHRNA7, CHRNB1, CHST2, CHTF18, CHTF8, CIAO1, CIC, CILP, CILP2, CIT, CIZ1, CKAP4, CKAP5, CLASP1, CLASP2, CLCA4, CLCN1, CLCN2, CLCN6, CLCNKA, CLDN1, CLDN10, CLDN14, CLDN18, CLDN20, CLDN3, CLDN4, CLDND1, CLEC14A, CLEC16A, CLEC18B, CLEC3B, CLEC4D, CLEC9A, CLIC2, CLIP1, CLIP2, CLN3, CLN5, CLPS, CLSPN, CLSTN1
14. CLSTN3, CLTA, CLUAP1, CMAS, CMIP, CMTM2, CNBD1, CNGB3, CNKSR2, CNN2, CNNM2, CNNM4, CNOT10, CNOT2, CNR1, CNTN2, CNTN6, CNTNAP4, COASY, COBL, COBLL1, COCH, COG5, COG6, COL10A1, COL11A1, COL12A1, COL13A1, COL14A1, COL16A1, COL17A1, COL18A1, COL19A1, COL1A1, COL1A2, COL20A1, COL21A1, COL22A1, COL23A1, COL24A1, COL25A1, COL27A1, COL28A1, COL2A1, COL3A1, COL4A1, COL4A3, COL4A4, COL4A5, COL4A6
15. COL5A1, COL5A2, COL5A3, COL6A1, COL6A2, COL6A3, COL6A6, COL7A1, COL8A1, COL8A2, COL9A1, COL9A2, COLQ, COMMD5, COMP, COMT, COPB1, COPS4, COPS8, COPS9, COQ3, COQ6, COQ8B, CORIN, COX7B2, CP, CPA5, CPAMD8, CPB1, CPE, CPEB1, CPEB3, CPLANE1, CPLX1, CPNE1, CPNE5, CPNE6, CPO, CPS1, CPZ, CRAMP1, CRB2, CRB3, CREB3L1, CREB5, CRISP3, CRISPLD2, CRY2, CRYBG1, CRYZL1
16. CS, CSAD, CSF3R, CSH1, CSKMT, CSMD1, CSMD3, CSN2, CSNK2A1, CST3, CSTA, CSTF2, CT45A2, CT45A3, CTAG1B, CTAG2, CTBP1, CTCFL, CTDP1, CTDSP1, CTNNAL1, CTNNB1, CTNND2, CTRL, CTSH, CTSO, CTTNBP2, CTU2, CUBN, CUEDC1, CUL4B, CUL7, CUL9, CUTC, CUX2, CWF19L2, CXCL16, CXCR5, CXXC1, CXXC4, CXXC5, CYB561D2, CYB5R1, CYB5R3, CYB5RL, CYBA, CYP1A2, CYP26C1, CYP2A13, CYP2D6
17. CYP2E1, CYP2F1, CYP2R1, CYP3A5, CYP46A1, CYP4F22, D2HGDH, DACT1, DAG1, DAGLB, DAP3, DARS2, DBF4, DBH, DCAF1, DCAF17, DCBLD1, DCBLD2, DCC, DCDC1, DCHS1, DCLK2, DCLK3, DCLRE1A, DCP1A, DCPS, DCST1, DCTN1, DCUN1D4, DDA1, DDAH1, DDB2, DDO, DDX1, DDX10, DDX20, DDX23, DDX24, DDX46, DDX51, DDX6, DDX60, DDX60L, DECR2, DEGS1, DENND1B, DENND4A, DENND4C, DENND5B, DEPDC1
18. DEPDC5, DERL2, DFFA, DGKI, DGKQ, DGKZ, DGLUCY, DHCR7, DHRS1, DHRS3, DHRSX, DHX30, DHX32, DHX37, DHX57, DHX9, DIAPH1, DIDO1, DIO3, DIP2A, DIP2C, DIPK1B, DKK2, DKK4, DLG3, DLG5, DLGAP3, DLGAP4, DLK1, DLL1, DMKN, DMRT1, DMRTA2, DMWD, DMXL1, DMXL2, DNA2, DNAH1, DNAH10, DNAH12, DNAH14, DNAH2, DNAH6, DNAH8, DNAH9, DNAI2, DNAJA2, DNAJA4, DNAJB14, DNAJC1
19. DNAJC11, DNAJC3, DNASE1, DNLZ, DNM1L, DNM2, DNMT1, DNMT3L, DNPEP, DNTTIP1, DNTTIP2, DOCK3, DOCK7, DOCK8, DOT1L, DPP9, DPY30, DPYD, DRD4, DRGX, DSCAM, DSCAML1, DSG3, DSPP, DST, DTX2, DTX3, DUSP1, DUSP13A, DUSP13B, DUSP4, DUSP7, DUSP8, DUSP9, DUX1, DVL2, DYNC1H1, DYNC1I2, DYNC1LI1, DYNC2H1, DYRK2, DYSF, DZIP3, E2F3, EARS2, EBF2, ECE2, ECH1, ECHDC3, ECM1
20. ECM2, EDA2R, EDC4, EDEM2, EDEM3, EED, EEF1A1, EEF2, EFCAB3, EFCAB5, EFHB, EFNA4, EFNB3, EFTUD2, EGFL6, EGFLAM, EGFR, EGLN2, EGR2, EHBP1, EHBP1L1, EHMT1, EHMT2, EI24, EIF2AK1, EIF2AK4, EIF2B1, EIF2B3, EIF2B4, EIF3CL, EIF5A, ELAPOR1, ELAPOR2, ELAVL1, ELAVL3, ELAVL4, ELF2, ELN, ELP3, ELP4, EME2, EMID1, EMILIN1, EMILIN2, EML3, EML5, EML6, EMSY, EN1, EN2
21. ENG, ENPP3, ENPP7, ENTREP3, EOMES, EP300, EP400, EPAS1, EPB41L1, EPB41L3, EPCAM, EPHA10, EPHA4, EPHB1, EPHB6, EPM2A, EPPK1, EPRS1, EPS15L1, EPX, ERBB2, ERBB3, ERBB4, ERCC2, ERCC5, ERCC6L, EREG, ERG, ERI1, ERI2, ERMN, ESCO1, ESM1, ESPL1, ESPN, ESRP1, ESYT2, ETAA1, ETF1, ETV1, EVC, EVI5, EVPL, EVX1, EVX2, EWSR1, EXD3, EXOC2, EXOC7, EXOSC2
22. EXOSC5, EXTL1, EXTL3, EYS, F2RL1, F3, F8A3, FAAH, FAAH2, FABP1, FADS1, FADS6, FAF1, FAM110C, FAM117B, FAM120A, FAM120AOS, FAM120B, FAM131A, FAM131C, FAM135A, FAM13A, FAM149A, FAM161B, FAM169A, FAM171A1, FAM177A1, FAM181B, FAM184A, FAM186A, FAM193B, FAM199X, FAM241A, FAM24A, FAM3D, FAM43A, FAM47C, FAM53A, FAM72C, FAM76A, FAM83B, FAM83C, FAM83E, FAM86B2, FAM89B, FAM98B, FAM98C, FANCE, FARP1, FARP2
23. FARSA, FARSB, FASLG, FASN, FASTK, FASTKD1, FASTKD5, FAT1, FAT3, FAT4, FBF1, FBLN1, FBLN2, FBN1, FBN2, FBN3, FBRS, FBXL13, FBXL17, FBXL18, FBXL22, FBXO38, FBXO41, FBXO42, FBXO45, FBXO46, FBXO5, FBXW10B, FBXW2, FBXW7, FCAMR, FCAR, FCER2, FCGBP, FCGR3B, FCHSD2, FCN2, FCN3, FCSK, FDXR, FEM1A, FEN1, FERMT1, FEV, FEZF2, FGA, FGD3, FGD4, FGD6, FGF14
24. FGF21, FGF5, FGF8, FGFR2, FGFR3, FHDC1, FHL1, FHL2, FHOD1, FHOD3, FILIP1, FIRRM, FIS1, FKBP1B, FKBP8, FKBPL, FLCN, FLG2, FLII, FLNA, FLNB, FLNC, FLT3LG, FLT4, FLYWCH2, FMN1, FMN2, FMO2, FN1, FNBP1, FNBP4, FNDC1, FNDC3A, FNDC3B, FNDC7, FNIP2, FNTA, FNTB, FOLH1, FOLR2, FOSL1, FOXD2, FOXD3, FOXF1, FOXK1, FOXK2, FOXM1, FOXP3, FPGS, FRAS1
25. FREM2, FRMD4A, FRMPD1, FRMPD2, FRMPD3, FRMPD4, FRY, FRZB, FSIP2, FST, FSTL3, FSTL4, FTCD, FUBP1, FURIN, FUS, FUZ, FXR1, FYN, FZD1, FZD10, FZD8, FZD9, G6PC1, GABARAPL1, GABBR1, GABBR2, GABPB2, GABRA3, GADD45B, GAK, GAL, GALC, GALE, GALNT1, GALNT10, GALNT8, GANAB, GANC, GARIN3, GARIN4, GARIN5B, GARS1, GART, GAS1, GAS2L1, GAS2L3, GAS6, GATA4, GATA6
26. GATD1, GBA1, GBP2, GBP7, GBX1, GC, GCC2, GCNT2, GDF7, GDPD5, GET3, GFER, GFI1, GFI1B, GFM1, GFPT1, GFRA4, GFRAL, GGA1, GGA3, GGCT, GGN, GGT1, GGT5, GGT6, GGT7, GH2, GHDC, GHRL, GIMAP8, GIPR, GJB3, GK, GK2, GK5, GKAP1, GLB1L, GLCCI1, GLI2, GLP1R, GLP2R, GLS, GLS2, GLT8D1, GLT8D2, GLYR1, GM2A, GMCL1, GMPR, GMPR2
27. GMPS, GNA13, GNAI2, GNAS, GNB2, GNG7, GOLGA8A, GOLGB1, GON4L, GOPC, GOT1, GP1BA, GP1BB, GP5, GP6, GPA33, GPATCH2, GPATCH8, GPC2, GPN1, GPN2, GPN3, GPR119, GPR135, GPR137, GPR150, GPR162, GPR179, GPR183, GPR20, GPR45, GPR75, GPR78, GPR84, GPR89A, GPRIN1, GPRIN2, GPS2, GPT, GPT2, GPX1, GPX4, GPX5, GRB14, GREB1L, GRIK3, GRIK4, GRIN2C, GRIN3B, GRIP1
28. GRK1, GRK4, GRM1, GRM3, GRM6, GRM7, GRM8, GRSF1, GSC2, GSDME, GSG1, GSK3A, GSN, GSR, GSX1, GSX2, GTF2A2, GTF2B, GTF2IRD1, GTF2IRD2, GTF2IRD2B, GTF3C1, GTF3C2, GTPBP1, GUCY1A2, GUCY2C, GUCY2F, GYPC, GZMM, H1-8, H2BC14, HABP4, HACL1, HADH, HADHA, HAL, HAO1, HAP1, HASPIN, HBB, HBD, HBG2, HCCS, HCFC1, HCN1, HDAC11, HDAC4, HDAC5, HDAC7, HDC
29. HDX, HEATR3, HEATR5A, HEATR5B, HEATR6, HEBP2, HECTD1, HECTD2, HECW2, HELLS, HELZ, HERC1, HERC2, HERC3, HERC4, HES3, HES7, HEXIM2, HHIP, HIBADH, HIC1, HIF1A, HIGD1B, HIGD2A, HIKESHI, HIP1R, HIPK2, HIRIP3, HIVEP1, HIVEP2, HIVEP3, HJV, HK1, HK3, HKDC1, HLA-A, HLA-B, HLA-C, HLA-DOA, HLA-DQB1, HLA-DRA, HLA-F, HLTF, HMCN1, HMGCL, HMGCR, HMGCS2, HMMR, HMSD, HNF1A
30. HNF4A, HNRNPA1L2, HNRNPAB, HNRNPC, HNRNPH3, HNRNPL, HNRNPM, HNRNPUL2, HOPX, HOXA10, HOXA11, HOXB3, HOXC10, HOXC13, HOXC5, HOXD11, HOXD13, HOXD9, HP, HPCAL4, HPR, HPS3, HRG, HRH4, HS3ST6, HSD11B1, HSD17B2, HSDL2, HSF1, HSF5, HSP90AA1, HSPA2, HSPA8, HSPB1, HSPBP1, HSPD1, HSPG2, HSPH1, HTR1E, HTR2B, HTR6, HTRA1, HTRA2, HTT, HUNK, HUWE1, HYAL1, HYAL3, HYDIN, IAH1
31. ICA1, ICAM1, ICAM5, IDH3G, IDI1, IDUA, IER5, IFFO1, IFFO2, IFI30, IFI44, IFI44L, IFIH1, IFIT3, IFIT5, IFNA13, IFNA2, IFNGR2, IFT122, IFT172, IFT80, IGF2R, IGFBP1, IGFBP3, IGFBP4, IGFBP6, IGFBP7, IGFBPL1, IGFN1, IGHMBP2, IGSF10, IGSF21, IGSF9, IKZF2, IL10RB, IL11RA, IL13RA1, IL15RA, IL17RD, IL18BP, IL18R1, IL22, IL34, IL4I1, IL4R, IL9, ILDR1, ILF3, IMPDH1, IMPDH2
32. INCENP, INO80B, INPP4B, INPP5J, INS, INSM1, INSR, INTS1, INTS3, INTS6, INTU, IP6K1, IP6K2, IPO13, IPO4, IPO5, IPO9, IPP, IQCH, IQCN, IQSEC2, IRF2BP1, IRF8, IRGM, IRS1, IRS2, ISG20, ISM2, ISX, ISYNA1, ITFG2, ITGA1, ITGA2B, ITGA3, ITGA9, ITGAD, ITGAM, ITGAX, ITGB1, ITGB1BP2, ITGB3, ITGB4, ITGB5, ITGB6, ITGB8, ITIH1, ITIH2, ITIH3, ITIH4, ITIH5
33. ITM2C, ITPA, ITPK1, ITPKB, ITPR1, ITPR3, ITSN1, ITSN2, IWS1, JAG1, JAK1, JAK2, JPT2, KALRN, KANK2, KANK4, KARS1, KAT2A, KATNAL1, KBTBD12, KBTBD6, KCMF1, KCNA2, KCNA4, KCNAB1, KCNAB3, KCNC2, KCNC3, KCND1, KCND2, KCNH3, KCNH4, KCNIP2, KCNJ14, KCNJ18, KCNJ6, KCNJ8, KCNK13, KCNK17, KCNK3, KCNK5, KCNMA1, KCNN2, KCNN3, KCNQ3, KCNT1, KCP, KCTD1, KCTD18, KCTD2
34. KCTD21, KDM1A, KDM2B, KDM3B, KDM4B, KDM4C, KDM4D, KDM5D, KDM6A, KDM6B, KEAP1, KHDRBS1, KHK, KHSRP, KIAA0232, KIAA0319L, KIAA0586, KIAA1210, KIAA1217, KIAA1549, KIAA1614, KIAA1671, KIAA1958, KIAA2013, KICS2, KIDINS220, KIF11, KIF12, KIF13B, KIF14, KIF1B, KIF21A, KIF21B, KIF24, KIF25, KIF26A, KIF27, KIF2B, KIF3C, KIF9, KIFC2, KIR3DS1, KIRREL3, KIT, KL, KLC3, KLC4, KLF16, KLF3, KLHDC10
35. KLHDC7A, KLHL11, KLHL24, KLHL26, KLHL29, KLHL35, KLHL6, KLK1, KLK13, KLK14, KLK2, KLK6, KLK7, KLRB1, KMO, KMT5A, KNDC1, KNG1, KNL1, KRBA1, KREMEN1, KRT1, KRT10, KRT12, KRT18, KRT19, KRT2, KRT20, KRT24, KRT27, KRT28, KRT3, KRT35, KRT37, KRT38, KRT40, KRT6A, KRT71, KRT72, KRT73, KRT74, KRT75, KRT76, KRT77, KRT78, KRT79, KRT81, KRT84, KRT85, KRT9
36. KRTAP1-1, KRTAP10-1, KRTAP10-12, KRTAP10-2, KRTAP19-3, KRTAP19-7, KRTAP2-1, KRTAP21-2, KRTAP3-3, KRTAP4-1, KRTAP4-2, KRTAP4-8, KRTAP5-1, KRTAP5-11, KRTAP5-2, KRTAP5-3, KRTAP5-4, KRTAP5-7, KRTAP5-8, KRTAP5-9, KRTAP9-9, KRTCAP3, KSR1, KYAT3, L1CAM, L3MBTL2, L3MBTL3, LAIR1, LAIR2, LAMA1, LAMA2, LAMA3, LAMA4, LAMA5, LAMB1, LAMB2, LAMB3, LAMB4, LAMC1, LAMC2, LAMC3, LAMP1, LARGE2, LARP1, LARP4B, LAS1L, LAT2, LCAT, LCE1A, LCE1B
37. LCE1E, LCE1F, LCE3D, LCE4A, LCE5A, LCN8, LCOR, LCT, LDHA, LDHC, LEF1, LELP1, LEMD3, LGR4, LGR6, LHCGR, LHFPL6, LHPP, LHX3, LHX4, LHX6, LHX9, LIAS, LIG1, LILRA5, LIM2, LIMCH1, LIMK2, LIN28B, LINC02875, LINC03040, LINGO3, LIPE, LIPH, LLGL1, LLPH, LMAN2L, LMBR1L, LMBRD1, LMOD2, LMTK2, LMTK3, LNPK, LONRF2, LONRF3, LOXL2, LOXL3, LPCAT2, LRBA, LRCH1
38. LRCH4, LRFN2, LRFN3, LRIG2, LRIT3, LRP1, LRP10, LRP11, LRP12, LRP1B, LRP2, LRP4, LRP5, LRP8, LRRC15, LRRC26, LRRC36, LRRC37A, LRRC37A3, LRRC4B, LRRC51, LRRC7, LRRC8D, LRRCC1, LRRFIP2, LRRIQ3, LRRK2, LRRTM1, LRRTM2, LRTM2, LSG1, LSM14B, LST1, LTB4R2, LTBP1, LTBP3, LTF, LTK, LUZP1, LY6D, LY86, LYNX1, LYPD3, LYST, LYZL2, M6PR, MACF1, MAFG, MAG, MAGEA3
39. MAGEA6, MAGED2, MAGI1, MAGI2, MAGI3, MAL2, MALT1, MAML1, MAML2, MAML3, MAN1A1, MAOB, MAP1A, MAP1B, MAP2K4, MAP2K6, MAP3K1, MAP3K10, MAP3K11, MAP3K12, MAP3K4, MAP3K5, MAP3K7, MAP3K8, MAP4K4, MAP6, MAPK7, MAPK8IP3, MAPKAPK3, MARCO, MARF1, MARS1, MARVELD3, MASP1, MASP2, MAST1, MAST2, MAST3, MAST4, MASTL, MAVS, MAZ, MBD2, MBD6, MBNL2, MCC, MCCC2, MCF2L, MCHR1, MCHR2